MNXR193808: reaction in the MetaNetX namespace

Reaction: dTDP-beta-D-fucofuranose (MNXM1100508) + beta-6DManHep-(1->3)-alpha-D-GlcNAc-PP-undecaprenol (MNXM1132848) = beta-D-Fucf-(1->3)-beta-6DManHep-(1->3)-alpha-D-GlcNAc-PP-undecaprenol (MNXM1132849) + dTDP (MNXM152) + H(+) (MNXM1)
Mass and charge balanced.
Compounds:
- dTDP-beta-D-fucofuranose (MNXM1100508; metacycM:CPD-15407), C16H24N2O15P2, charge -2, SMILES CC1=CN([C@H]2C[C@H](O)[C@@H](COP(=O)([O-])OP(=O)([O-])O[C@@H]3O[C@@H](C(C)O)[C@H](O)[C@H]3O)O2)C(=O)NC1=O
- beta-6DManHep-(1->3)-alpha-D-GlcNAc-PP-undecaprenol (MNXM1132848; metacycM:CPD-24304), C70H115NO17P2, charge -2, SMILES CC(=O)N[C@H]1[C@@H](OP(=O)([O-])OP(=O)([O-])OC/C=C(/C)CC/C=C(/C)CC/C=C(/C)CC/C=C(/C)CC/C=C(/C)CC/C=C(/C)CC/C=C(/C)CC/C=C(/C)CC/C=C(\C)CC/C=C(\C)CCC=C(C)C)O[C@H](CO)[C@@H](O)[C@@H]1O[C@@H]1O[C@H](CCO)[C@@H](O)[C@H](O)[C@@H]1O
- beta-D-Fucf-(1->3)-beta-6DManHep-(1->3)-alpha-D-GlcNAc-PP-undecaprenol (MNXM1132849; metacycM:CPD-24305), C76H125NO21P2, charge -2, SMILES CC(=O)N[C@H]1[C@@H](OP(=O)([O-])OP(=O)([O-])OC/C=C(/C)CC/C=C(/C)CC/C=C(/C)CC/C=C(/C)CC/C=C(/C)CC/C=C(/C)CC/C=C(/C)CC/C=C(/C)CC/C=C(\C)CC/C=C(\C)CCC=C(C)C)O[C@H](CO)[C@@H](O)[C@@H]1O[C@@H]1O[C@H](CCO)[C@@H](O)[C@H](O[C@@H]2O[C@@H](C(C)O)[C@H](O)[C@H]2O)[C@@H]1O
- dTDP (MNXM152; chebi:58369), C10H13N2O11P2, charge -3, SMILES CC1=CN([C@H]2C[C@H](O)[C@@H](COP(=O)([O-])OP(=O)([O-])[O-])O2)C(=O)NC1=O
- H(+) (MNXM1; mnx:PROTON), H, charge 1, SMILES [H+]
EC numbers: 2.4.1

The same reaction in each source database:
- MetaCyc RXN-22306: dTDP-beta-D-fucofuranose + beta-6DManHep-(1->3)-alpha-D-GlcNAc-PP-undecaprenol => beta-D-Fucf-(1->3)-beta-6DManHep-(1->3)-alpha-D-GlcNAc-PP-undecaprenol + dTDP + H+
